Regulator: TTK
Type: protein
Organism: Homo sapiens
Identifier: P33981
Protein name: Dual specificity protein kinase TTK

Targets:
- TTK up-regulates the activity of BLM by phosphorylation. PMID 23700430
- TTK up-regulates the activity of BUB1 by phosphorylation at Thr461. PMID 28072388
- TTK up-regulates CDCA8 by phosphorylation at Thr88, Thr230, Thr94, Thr169. PMID 18243099, PMID 19530738
- TTK up-regulates the activity of CENPE by phosphorylation. PMID 18342609
- TTK up-regulates CHEK2 by phosphorylation at Thr68. PMID 15618221
- TTK up-regulates HSPA9 by phosphorylation at Ser65, Thr62. PMID 17573779
- TTK up-regulates the activity of MAD1L1 by phosphorylation. PMID 18541701
- TTK up-regulates the activity of MAD2L1 by phosphorylation. PMID 18541701
- TTK up-regulates the activity of MAPT by phosphorylation. PMID 11257498
- TTK up-regulates the activity of MDM2 by phosphorylation at Thr4, Thr306. PMID 26531827
- TTK up-regulates the activity of NT5E by phosphorylation. PMID 29502948
- TTK up-regulates TP53 by phosphorylation at Thr18. PMID 19332559
- TTK up-regulates the activity of TTK by phosphorylation at Thr12, Thr33, Thr564, Ser37, Ser214, Ser362, Thr371, Ser363, Ser321. PMID 26119734
- TTK up-regulates TTK by phosphorylation at Ser742, Thr676, Ser582, Thr686, Ser677. PMID 18680479, PMID 19120698
- TTK down-regulates ABL1 by phosphorylation at Thr735. PMID 18794806
- TTK down-regulates the activity of ARHGEF17 by phosphorylation. PMID 26953350
- TTK destabilizes MAP4 by phosphorylation at Thr927, Ser928. PMID 31253867
- TTK down-regulates TTK by phosphorylation at Thr675, Thr806. PMID 18680479
- TTK destabilizes USP16 by phosphorylation at Thr554, Ser415. PMID 28380042